L-arginine biosynthesis in Streptococcus agalactiae serotype III (strain NEM316)

Class: Amino-acid biosynthesis

Sub-pathway: carbamoyl phosphate from bicarbonate
Step 1 of 1: Carbamoyl phosphate synthase small chain, gene carA (gbs1078), UniProt P63731, EC 6.3.5.5
  hydrogencarbonate + L-glutamine + 2 ATP + H2O = carbamoyl phosphate + L-glutamate + 2 ADP + phosphate + 2 H(+) [RHEA:18633]
  L-glutamine + H2O = L-glutamate + NH4(+) [RHEA:15889]
  Function: Small subunit of the glutamine-dependent carbamoyl phosphate synthetase (CPSase). CPSase catalyzes the formation of carbamoyl phosphate from the ammonia moiety of glutamine, carbonate, and phosphate donated by ATP, constituting the first step of 2 biosynthetic pathways, one leading to arginine and/or urea and the other to pyrimidine nucleotides. The small subunit (glutamine amidotransferase) binds and cleaves glutamine to supply the large subunit with the substrate ammonia.
  Evidence for the pathway: by sequence model
Step 1 of 1: Carbamoyl phosphate synthase large chain, gene carB (gbs1077), UniProt Q8E5F5, EC 6.3.4.16, 6.3.5.5
  hydrogencarbonate + L-glutamine + 2 ATP + H2O = carbamoyl phosphate + L-glutamate + 2 ADP + phosphate + 2 H(+) [RHEA:18633]
  hydrogencarbonate + NH4(+) + 2 ATP = carbamoyl phosphate + 2 ADP + phosphate + 2 H(+) [RHEA:18029]
  Cofactors: Mg(2+), Mn(2+)
  Evidence for the pathway: by sequence model

Sub-pathway: L-arginine from L-ornithine and carbamoyl phosphate
Step 2 of 3: Argininosuccinate synthase, gene argG (gbs0123), UniProt Q8E7N1, EC 6.3.4.5
  L-citrulline + L-aspartate + ATP = 2-(N(omega)-L-arginino)succinate + AMP + diphosphate + H(+) [RHEA:10932]
  Location: Cytoplasm
  Evidence for the pathway: by sequence model
Step 3 of 3: Argininosuccinate lyase, gene argH (gbs0124), UniProt Q8E7N0, EC 4.3.2.1
  2-(N(omega)-L-arginino)succinate = fumarate + L-arginine [RHEA:24020]
  Location: Cytoplasm
  Evidence for the pathway: by sequence model
